Lymphangiogenic factors, mechanisms, and applications
Lymphangiogenic factors, mechanisms, and applications. Wei Zheng, et al. J Clin Invest. 2014 Mar 3;124(3):878-887. PMC3934166, Figure 2

VEGFC/D is commonly produced by tumor cells and by inflammatory cells in tumors, and the resulting growth factor gradient induces the sprouting and growth of lymphatic vessels toward the tumor. Tumor-derived VEGFC/D also induces dilation, SMC remodeling, and increased pulsation of the collecting vessels. These tumor-induced processes can be attenuated by antibodies targeting the VEGFC/VEGFD/VEGFR3 signaling pathway. TKI, tyrosine kinase inhibitor.

Possible Homo sapiens genes, matched automatically to the figure's text: VEGFD, VEGFC, DYM
